Sry (MGI:MGI:98660)
GO-CAM causal activity model. Organism: Mus musculus.

Annotated activities:
- Sry has DNA binding [PMID 8625802]
- Sry has DNA-binding transcription factor activity, RNA polymerase II-specific [PMID 22344693]
- Sry acts causally upstream of or within male gonad development (results in development of testis) [PMID 19457926]
- Sry acts causally upstream of or within negative regulation of transcription by RNA polymerase II [PMID 19850934]
- Sry acts causally upstream of or within male sex determination [PMID 16700629]
- Sry acts causally upstream of or within sex determination [PMID 9486644]
- Sry acts causally upstream of or within negative regulation of gene expression [PMID 11869290]
- Sry has protein binding; input Zfp748 [PMID 15469996, PMID 19850934]
- Sry has protein binding; input Nherf2 [PMID 10410901]
- Sry has protein binding; input Pou5f1 [PMID 22344693]
Other statements:
- Sry (located in nucleus (part of reproductive system)) [PMID 16185683]
- Sry (located in nucleus) [PMID 22514746]
- Sry (part of transcription regulator complex) [PMID 22344693]